# 3-Methylcrotonylglycinuria
KEGG disease H00181
Also called: 3-Methylcrotonyl-CoA carboxylase deficiency
Category: Inherited metabolic disorder

3-Methylcrotonyl-CoA carboxylase (MCC) deficiency is an autosomal recessive disorder of leucine catabolism with a variable phenotype.

## Genes
(MCC1D) MCCC1 (methylcrotonyl-CoA carboxylase subunit 1)
(MCC2D) MCCC2 (methylcrotonyl-CoA carboxylase subunit 2)

## Pathways
Valine, leucine and isoleucine degradation (hsa00280)

## Networks
Valine, leucine and isoleucine degradation (nt06024)

## Classification
Human diseases in ICD-11 classification > 05 Endocrine, nutritional or metabolic diseases > Metabolic disorders > Inborn errors of metabolism > 5C50  Inborn errors of amino acid or other organic acid metabolism
Pathway-based classification of diseases > Amino acid metabolism > nt06024  Valine, leucine and isoleucine degradation

## Cross-references
ICD-11: 5C50.E0
MeSH: C535308 C535309
OMIM: 210200 210210

## References
Dantas MF et al. 3-Methylcrotonyl-CoA carboxylase deficiency: mutation analysis in 28 probands, 9 symptomatic and 19 detected by newborn screening. Hum Mutat 26:164 (2005) doi:10.1002/humu.9352
Baumgartner MR. Molecular mechanism of dominant expression in 3-methylcrotonyl-CoA carboxylase deficiency. J Inherit Metab Dis 28:301-9 (2005) doi:10.1007/s10545-005-7054-3
Baumgartner MR et al. The molecular basis of human 3-methylcrotonyl-CoA carboxylase deficiency. J Clin Invest 107:495-504 (2001) PMID:11181649 [MCC1D MCC2D]
